Pathway: protein lipoylation via endogenous pathway
Organism: Coxiella burnetii (strain Dugway 5J108-111)

Class: Protein modification

Sub-pathway: protein N(6)-(lipoyl)lysine from octanoyl-[acyl-carrier-protein]
Step 1 of 2: Octanoyltransferase, gene lipB (CBUD_1350), UniProt A9KFW4, EC 2.3.1.181
  octanoyl-[ACP] + L-lysyl-[protein] = N(6)-octanoyl-L-lysyl-[protein] + holo-[ACP] + H(+) [RHEA:17665]
  Location: Cytoplasm
  Function: Catalyzes the transfer of endogenously produced octanoic acid from octanoyl-acyl-carrier-protein onto the lipoyl domains of lipoate-dependent enzymes. Lipoyl-ACP can also act as a substrate although octanoyl-ACP is likely to be the physiological substrate.
  Evidence for the pathway: by sequence model
Step 2 of 2: Lipoyl synthase, gene lipA (CBUD_1351), UniProt A9KFW5, EC 2.8.1.8
  [[Fe-S] cluster scaffold protein carrying a second [4Fe-4S](2+) cluster] + N(6)-octanoyl-L-lysyl-[protein] + 2 oxidized [2Fe-2S]-[ferredoxin] + 2 S-adenosyl-L-methionine + 4 H(+) = [[Fe-S] cluster scaffold protein] + N(6)-[(R)-dihydrolipoyl]-L-lysyl-[protein] + 4 Fe(3+) + 2 hydrogen sulfide + 2 5'-deoxyadenosine + 2 L-methionine + 2 reduced [2Fe-2S]-[ferredoxin] [RHEA:16585]
  Cofactors: [4Fe-4S] cluster
  Location: Cytoplasm
  Evidence for the pathway: by sequence model
